The phenylpropanoid pathway for the biosynthesis of anthocyanin and flavonol
Transcriptome profiling analysis for two Tibetan wild barley genotypes in responses to low nitrogen. Xiaoyan Quan, et al. BMC Plant Biol. 2016;16:30. PMC4728812, F6

The phenylpropanoid pathway for the biosynthesis of anthocyanin and flavonol. p-Coumaroyl CoA is at the junction of the metabolic routes leading to flavoniods synthesis. Genes are displayed by different colors. Relative levels of expression are showed by a color gradient from low (blue) to high (red). For each heatmap from left to right: XZ149-6 h (first column), XZ149-48 h (second column), XZ56-6 h (third column), XZ56-48 h (fourth column)
